Reaction: 2-trans,6-trans-farnesyl diphosphate(3-) (CHEBI:175763) => pentalenene (CHEBI:17251) + diphosphate(3-) (CHEBI:33019)

Catalytic residues:
- Arg230 (Arg230 in PDB 1ps1 chain A, CATH 1.10.600.10): electrostatic stabiliser
- Ser223 (Ser223 in PDB 1ps1 chain A, CATH 1.10.600.10): metal ligand
- Glu227 (Glu227 in PDB 1ps1 chain A, CATH 1.10.600.10): metal ligand
- Arg157 (Arg157 in PDB 1ps1 chain A, CATH 1.10.600.10): electrostatic stabiliser
- Asn219 (Asn219 in PDB 1ps1 chain A, CATH 1.10.600.10): electrostatic stabiliser, metal ligand, polar/non-polar interaction, steric role
- Trp308 (Trp308 in PDB 1ps1 chain A, CATH 1.10.600.10): electrostatic stabiliser, van der waals interaction
- His309 (His309 in PDB 1ps1 chain A, CATH 1.10.600.10): electrostatic stabiliser, hydrogen bond acceptor, hydrogen bond donor
- Asp84 (Asp84 in PDB 1ps1 chain A, CATH 1.10.600.10): metal ligand
- Phe76 (Phe76 in PDB 1ps1 chain A, CATH 1.10.600.10): electrostatic stabiliser, van der waals interaction
- Phe77 (Phe77 in PDB 1ps1 chain A, CATH 1.10.600.10): electrostatic stabiliser, steric role, van der waals interaction
- Arg173 (Arg173 in PDB 1ps1 chain A, CATH 1.10.600.10): electrostatic stabiliser
- Lys226 (Lys226 in PDB 1ps1 chain A, CATH 1.10.600.10): electrostatic stabiliser
- Asp80 (Asp80 in PDB 1ps1 chain A, CATH 1.10.600.10): metal ligand

Mechanism proposal 1 (rating 3 of 3): Originally based on QM/MM calculations, this is now the more generally accepted mechanism. In this mechanism, the initial cyclisation of FPP to the (E,E)-humulyl cation is followed by a 1,2-hydride shift, either directly or via a deprotonation–protonation sequence. The resulting protoilludyl cation then reactions in a dyotropic rearrangement. The product of this penultimate step is then deprotonated to form the final product. The general acid/base is assumed to be the pyrophosphate group.
Step 1. The substrate undergoes heterolysis. The diphosphate product remains associated with the active site, and the cabocation is delocalised over the three terminal carbon atoms of the intermediate.
Step 2. The terminal double bond adds to the terminal carbocation in an intramolecular electrophilic addition resulting in a cyclic intermediate.
Step 3. The cyclic intermediate undergoes a [1,2]-hydride shift.
Step 4. Double bond rearrangement.
Step 5. The substrate undergoes a dyotropic rearrangement. This is an unusual elementary step in this terpene cyclisation, especially because the cationic centre seems to be not involved and rather plays a role as a spectator, but certainly the neighbouring migrating C–C-bond of the cyclobutane is substantially weakened and thus more reactive due to the presence of the cation.
Step 6. The phosphate acts as a general acid/base, abstracting the proton from the final intermediate and generating the final product.
Chemical components: cyclisation, overall product formed, bimolecular elimination, hydride transfer, charge delocalisation, intramolecular electrophilic addition, dephosphorylation, hydrogen transfer, heterolysis, overall reactant used, intramolecular rearrangement, intermediate formation, proton transfer
References: (PMID:22738258); (PMID:12083921); (PMID:9295272); (PMID:16669687); (PMID:27072285); (PMID:24326700); (PMID:21541432)

Mechanism proposal 2 (rating 2 of 3): Farnesyl diphosphate is thought to undergo ionisation and electrophilic attack of the incipient allyl cation pyrophosphate pair on the distal pi bond (see PMID:9295272). Metal-triggered substrate ionisation initiates catalysis. The initial step in the reaction is likely to be a cyclisation of farnesyl diphosphate to form humulene. The most likely catalytic base is thought to be the phosphate anion.
Step 1. The substrate undergoes heterolysis. The diphosphate product remains associated with the active site, and the cabocation is delocalised over the three terminal carbon atoms of the intermediate.
Step 2. The terminal double bond adds to the terminal carbocation in an intramolecular electrophilic addition resulting in a cyclic intermediate.
Step 3. The intermediate undergoes a [1,2]-hydride shift.
Step 4. In a second intramolecular electrophilic addition, a double bond adds across the cycle forming a five membered ring and a new carbocation.
Step 5. In a third intramolecular electrophilic addition, the remaining double bond adds across the cycle to form the three five membered ring motif of pentalenene, this also causes a [1,2]-hydride shift and the carbocation shifting to a different carbon atom
Step 6. The phosphate group deprotonates the carbon adjacent to the new carbocation, forming the final double bond of pentalenene.
Chemical components: cyclisation, intramolecular nucleophilic addition, intermediate terminated, overall product formed, hydride transfer, charge delocalisation, intramolecular electrophilic addition, dephosphorylation, heterolysis, overall reactant used, intermediate formation, proton transfer, intramolecular nucleophilic substitution
References: (PMID:9295272); doi:10.1021/ja983657h; (PMID:12083921); (PMID:27072285); (PMID:22738258)

The enzyme is pentalenene synthase (EC 4.2.3.7), M-CSA entry 89. Reference protein: penA (Q55012) of Streptomyces exfoliatus (Streptomyces hydrogenans).
Pentalenene synthase is structurally related to farnesyl diphosphate synthase, in accordance with the hypothesis that successive enzymes on a biosynthetic pathway are often evolutionarily related. Pentalene is a sesquiterpene that is a precursor for the pentalenolactone family of antibiotics. The sequiterpene family of secondary metabolites is a very large one, being secreted by plants, fungi and some microorganisms.
